CIAPIN1 (Homo sapiens): relations recorded in Comparative Toxicogenomics Database
Pathway Commons computed the links between genes from records about chemicals. Many just mean that two genes share a chemical or a treatment in the cited papers.

CIAPIN1 catalyses a step that follows the step catalysed by ABCB1 [PMID 15861398, 18389626]; ABCG2 [PMID 18389626, 19232821]; AKR1B1 [PMID 18389626, 37257577]; SLC22A4 [PMID 18389626, 37453608]; SLC22A5 [PMID 18389626, 37453608]; SLC29A4 [PMID 18389626, 37453608]; SLC9A1 [PMID 18389626].
CIAPIN1 is affected by 2-methylcholine [PMID 21179406]; Delta(9)-tetrahydrocannabinol [PMID 29691375]; FR900359 [PMID 37730182]; N(alpha)-methyl-L-tryptophan [PMID 31054353]; aflatoxin B1 [PMID 27153756]; all-trans-retinoic acid [PMID 33167477]; aristolochic acid A [PMID 33212167]; beauvericin [PMID 29203277]; benzo[a]pyrene [PMID 24464499, 27901495]; bisphenol A [PMID 31601247, 34186270, 37567409]; cadmium atom [PMID 35301059]; caffeine [PMID 35688186]; fulvestrant [PMID 31601247]; ivermectin [PMID 32959892]; lead(0) [PMID 28903495]; microcystin RR [PMID 19111056]; quercetin [PMID 23727915]; sodium arsenite [PMID 29361514, 34032870]; valproic acid [PMID 29154799].